Biomarkers of Central Nervous System Involvement from Epithelial Ovarian Cancer
Biomarkers of Central Nervous System Involvement from Epithelial Ovarian Cancer. Giulia Scotto, et al. Cells. 2021 Dec;10(12):3408. PMC8699445, F1

Pathways and proteins identified in brain metastasis from ovarian cancer. (A) Hormones pathway. Effects of estrogens are mediated by activation of nuclear receptors, the estrogen receptor-α (ER-α), and estrogen receptor-β (ER-β). The complex estrogen and ERα/β, phosphorylated and dimerized, moves into the nucleus and activates transcription of a battery of genes (ERE-genes), which stimulate cell proliferation. However, complex estrogen-ER, through transmembrane protein, activates the MAPK and PI3K/AKT pathway. Indeed the association progesterone and PR, regulates these pathways. Finally, AR causes the synthesis of pro-inflammatory interleukins (IL-6 and IL-8) and activates the ABC transporters expression, as MDR-1. (B) Homologous recombination pathway. The complex ATM recognizes dsDNA break and recruits complex BRCA1 and BRCA2, blocking the replication fork. RAD51 forms a nucleoprotein filament that mediates homologous pairing to the sister chromatid to repair the dsDNA break. (C) MDR-1 gene. P-glycoprotein (P-gp), the product of the MDR1 gene, is an ATP-binding cassette (ABC) efflux transporter. This pump can efflux cytotoxic agents using ATP driven energy. (D) PD-1/PD-L1 pathway. The interaction between PD-1 on CD8 positive T cell and its ligands PD-L1 on tumor cell inhibits TCR signalling, leading to reduced T cell proliferation and cytokine production and increasing susceptibility to apoptosis. Legend. E: estrogen; ER: estrogen receptor; ERE: estrogen responsive element; P: progesterone; PR: progesterone receptor; A: androgen; AR: androgen receptor; IL: interleukin; MDR: Multi drug resistance; P-gp: P-glycoprotein; TCR: T cell receptor; ABC: ATP-binding cassette; MHC: major histocompatibility complex.

Possible Homo sapiens genes, matched automatically to the figure's text: PGP, AR, RAD51, PALB2, BRCA2, ATM
